2-(prostaglandin H2)-sn-glycero-3-phosphoethanolamine (cpd37802) in ModelSEED biochemistry

formula C25H44NO10P, charge 0; SMILES CCCCC[C@H](O)/C=C/[C@@H]1[C@@H](C/C=C\CCCC(=O)O[C@H](CO)COP(=O)([O-])OCC[NH3+])[C@@H]2C[C@H]1OO2; InChIKey JORBVYOHRWCTFB-GONZANLZSA-N

Synonyms: 2-(prostaglandin H2)-LPE zwitterion; 2-azaniumylethyl (2R)-3-hydroxy-2-{[(5Z)-7-{(1R,4S,5R,6R)-6-[(1E,3S)-3-hydroxyoct-1-en-1-yl]-2,3-dioxabicyclo[2.2.1]heptan-5-yl}hept-5-enoyl]oxy}propyl phosphate

ChEBI 138099

Formed in:
- 2 H+ + Donor-H2 + 2-(prostaglandin G2)-sn-glycero-3-phosphoethanolamine <=> H2O + Sulfur-Acceptors + 2-(prostaglandin H2)-sn-glycero-3-phosphoethanolamine (rxn53657)
Consumed in:
- 2-(prostaglandin H2)-sn-glycero-3-phosphoethanolamine => 2-(prostaglandin E2)-sn-glycero-3-phosphoethanolamine (rxn53661)